Equation: ATP + H2O + 4 H(+)(in) = ADP + phosphate + 5 H(+)(out)
Left side:
- ATP [ATP(4−)]: CHEBI:30616; formula C10H12N5O13P3, charge -4; SMILES Nc1ncnc2c1ncn2[C@@H]1O[C@H](COP(=O)([O-])OP(=O)([O-])OP(=O)([O-])[O-])[C@@H](O)[C@H]1O
- H2O [water]: CHEBI:15377; formula H2O, charge 0; SMILES O
- 4 x H(+) [hydron] (inside): CHEBI:15378; formula H, charge 1; SMILES [H+]
Right side:
- ADP [ADP(3−)]: CHEBI:456216; formula C10H12N5O10P2, charge -3; SMILES Nc1ncnc2c1ncn2[C@@H]1O[C@H](COP(=O)([O-])OP(=O)([O-])[O-])[C@@H](O)[C@H]1O
- phosphate [hydrogenphosphate]: CHEBI:43474; formula HO4P, charge -2; SMILES O=P([O-])([O-])O
- 5 x H(+) [hydron] (outside): CHEBI:15378; formula H, charge 1; SMILES [H+]
Reaction SMILES (left to right): NC1=NC=NC2=C1N=CN2[C@@H]1O[C@H](COP(=O)([O-])OP(=O)([O-])OP(=O)([O-])[O-])[C@@H](O)[C@H]1O.[H]O[H].[H+].[H+].[H+].[H+]>>NC1=NC=NC2=C1N=CN2[C@@H]1O[C@H](COP(=O)([O-])OP(=O)([O-])[O-])[C@@H](O)[C@H]1O.O=P([O-])([O-])O.[H+].[H+].[H+].[H+].[H+]
Status: approved, transport across a membrane, chemically balanced.

Enzymes curated in Swiss-Prot (2150 proteins, 1144 organisms):
- Bos taurus (Bovine): ATP5F1B (P00829; physiological direction right-to-left; experimental; PMID:23407638, PMID:9687365); ATP6V1A (P31404; experimental; PMID:32764564)
- Chlamydomonas reinhardtii (Chlamydomonas smithii): atpB (P06541; experimental; PMID:8543042); atpA (P26526; experimental; PMID:8543042); ATP2 (P38482)
- Mus musculus (Mouse): Atp6v1a (P50516; experimental; PMID:23863464); Atp5f1b (P56480; physiological direction right-to-left; experimental; PMID:21281446)
- Pichia angusta (Yeast) (Hansenula polymorpha): ATP2 (C0HK52; experimental; PMID:25759169)
- Rattus norvegicus (Rat): Atp5f1b (P10719; physiological direction right-to-left; experimental; PMID:9736690)
- Yarrowia lipolytica (strain CLIB 122 / E 150) (Yeast) (Candida lipolytica): ATP2 (Q6CFT7; experimental; PMID:25759169, PMID:27373333)
- Acaryochloris marina (strain MBIC 11017): atpD (A8ZNR6); atpA2 (A8ZNS4; by sequence model); atpA1 (B0BZL2; by sequence model)
- Acetabularia acetabulum (Mermaid's wine glass) (Acetabularia mediterranea): (Q38676); (Q38677)
- Acetivibrio thermocellus (strain ATCC 27405 / DSM 1237 / JCM 9322 / NBRC 103400 / NCIMB 10682 / NRRL B-4536 / VPI 7372) (Clostridium thermocellum): atpA (A3DHP0; by sequence model); atpA (A3DIM7; by sequence model); atpD (A3DIM9; by sequence model)
- Acholeplasma laidlawii (strain PG-8A): atpD (A9NGW2; by sequence model); atpA (A9NGW4; by sequence model)
- Acidiphilium cryptum (strain JF-5): atpA (A5FZ52; by sequence model); atpD (A5FZ54; by sequence model)
- Acidithiobacillus ferridurans: atpA (P41167; by sequence model); atpD (P41168; by sequence model)
- Acidithiobacillus ferrooxidans (strain ATCC 23270 / DSM 14882 / CIP 104768 / NCIMB 8455) (Ferrobacillus ferrooxidans (strain ATCC 23270)): atpA (B7JB86; by sequence model)
- Acidithiobacillus ferrooxidans (strain ATCC 53993 / BNL-5-31) (Leptospirillum ferrooxidans (ATCC 53993)): atpA (B5ER44; by sequence model)
- Acidobacterium capsulatum (strain ATCC 51196 / DSM 11244 / BCRC 80197 / JCM 7670 / NBRC 15755 / NCIMB 13165 / 161): atpD (C1F3N6; by sequence model); atpA (C1F3N8; by sequence model)
- Acidothermus cellulolyticus (strain ATCC 43068 / DSM 8971 / 11B): atpA (A0LSL4; by sequence model); atpD (A0LSL6; by sequence model)
- Acidovorax ebreus (strain TPSY) (Diaphorobacter sp. (strain TPSY)): atpA (B9MBA1; by sequence model); atpD (B9MBA3; by sequence model)
- Acidovorax sp. (strain JS42): atpA (A1W2T5; by sequence model); atpD (A1W2T7; by sequence model)
- Acinetobacter baumannii (strain AB0057): atpA (B7I1W2; by sequence model); atpD (B7I1W4; by sequence model)
- Acinetobacter baumannii (strain AB307-0294): atpD (B7H294; by sequence model); atpA (B7H296; by sequence model)
- Acinetobacter baumannii (strain ACICU): atpA (B2I100; by sequence model); atpD (B2I102; by sequence model)
- Acinetobacter baumannii (strain ATCC 17978 / DSM 105126 / CIP 53.77 / LMG 1025 / NCDC KC755 / 5377): atpA (A3M142; by sequence model); atpD (A3M144; by sequence model)
- Acinetobacter baumannii (strain AYE): atpD (B0VBP3; by sequence model); atpA (B0VBP5; by sequence model)
- Acinetobacter baumannii (strain SDF): atpD (B0VNK4; by sequence model)
- Acinetobacter baylyi (strain ATCC 33305 / BD413 / ADP1): atpD (Q6FFK0; by sequence model); atpA (Q6FFK2; by sequence model)
- Acorus calamus (Sweet flag): atpB (Q3V527; by sequence model); atpA (Q3V549; by sequence model)
- Acorus calamus var. americanus (American sweet flag) (Acorus americanus): atpA (A9LYH0; by sequence model)
- Acrocomia aculeata (Macaw palm) (Cocos aculeata): atpB (Q7HDI4; by sequence model)
- Actinidia deliciosa (Kiwi): ATPB (P43395; by sequence model)
- Actinobacillus pleuropneumoniae serotype 3 (strain JL03): atpD (B0BRX2; by sequence model); atpA (B0BRX4; by sequence model)
- Actinobacillus pleuropneumoniae serotype 5b (strain L20): atpD (A3N2U4; by sequence model); atpA (A3N2U6; by sequence model)
- Actinobacillus pleuropneumoniae serotype 7 (strain AP76): atpD (B3H2P3; by sequence model); atpA (B3H2P5; by sequence model)
- Actinobacillus succinogenes (strain ATCC 55618 / DSM 22257 / CCUG 43843 / 130Z): atpD (A6VL57; by sequence model); atpA (A6VL59; by sequence model)
- Adiantum capillus-veneris (Maidenhair fern): atpB (O03062; by sequence model); atpA (Q85FN4; by sequence model)
- Adiantum raddianum (Maidenhair fern): atpB (O03064; by sequence model)
- Aedes aegypti (Yellowfever mosquito) (Culex aegypti): VhaA (O16109; by similarity)
- Aedes albopictus (Asian tiger mosquito) (Stegomyia albopicta): VhaA (Q2TJ56; by similarity)
- Aegilops columnaris (Goatgrass) (Triticum columnare): atpB (P62626; by sequence model)
- Aegilops crassa (Persian goatgrass) (Triticum crassum): atpB (P62614; by sequence model)
- Aeromonas hydrophila subsp. hydrophila (strain ATCC 7966 / DSM 30187 / BCRC 13018 / CCUG 14551 / JCM 1027 / KCTC 2358 / NCIMB 9240 / NCTC 8049): atpD (A0KQX8; by sequence model); atpA (A0KQY0; by sequence model)
- Aeromonas salmonicida (strain A449): atpD (A4STP3; by sequence model); atpA (A4STP5; by sequence model)
- Aeropyrum pernix (strain ATCC 700893 / DSM 11879 / JCM 9820 / NBRC 100138 / K1): atpA (Q9YF35; by sequence model)
- Aethionema cordifolium (Lebanon stonecress): atpA (A4QJA0; by sequence model); atpB (A4QJC2; by sequence model)
- Aethionema grandiflorum (Persian stone-cress): atpA (A4QJI4; by sequence model); atpB (A4QJK6; by sequence model)
- Afipia carboxidovorans (strain ATCC 49405 / DSM 1227 / KCTC 32145 / OM5) (Oligotropha carboxidovorans): atpA (B6JD06; by sequence model); atpD (B6JD09; by sequence model)
- Agapanthus africanus (Lily of the Nile) (Crinum africanum): atpB (Q95DR6; by sequence model)
- Agrobacterium fabrum (strain C58 / ATCC 33970) (Agrobacterium tumefaciens (strain C58)): fliI (O34171; by sequence model); atpA (Q8UC74; by sequence model); atpD (Q8UC76; by sequence model)
- Agrostis stolonifera (Creeping bentgrass): atpA (A1EA05; by sequence model); atpB (A1EA15; by sequence model)
- Albidiferax ferrireducens (strain ATCC BAA-621 / DSM 15236 / T118) (Rhodoferax ferrireducens): atpA2 (Q21Z99; by sequence model); atpD2 (Q21ZA6; by sequence model); atpA1 (Q223D4; by sequence model); atpD1 (Q223D6; by sequence model)
- Albuca bracteata (False sea onion) (Ornithogalum longebracteatum): atpB (Q9TMQ4; by sequence model)
- Alcanivorax borkumensis (strain ATCC 700651 / DSM 11573 / NCIMB 13689 / SK2): atpA (Q0VKX2; by sequence model); atpD (Q0VKX4; by sequence model)
- Aliarcobacter butzleri (strain RM4018) (Arcobacter butzleri): atpD (A8EV70; by sequence model); atpA (A8EV72; by sequence model)
- Aliivibrio fischeri (strain ATCC 700601 / ES114) (Vibrio fischeri): atpA (Q5E1N5; by sequence model); atpD (Q5E1N7; by sequence model)
- Aliivibrio fischeri (strain MJ11) (Vibrio fischeri): atpD (B5FCZ1; by sequence model); atpA (B5FCZ3; by sequence model)
- Aliivibrio salmonicida (strain LFI1238) (Vibrio salmonicida (strain LFI1238)): atpD (B6EHG4; by sequence model); atpA (B6EHT9; by sequence model)
- Alkalihalophilus pseudofirmus (strain ATCC BAA-2126 / JCM 17055 / OF4) (Bacillus pseudofirmus): atpA (P22477; by sequence model); atpD (P22478; by sequence model)
- Alkalilimnicola ehrlichii (strain ATCC BAA-1101 / DSM 17681 / MLHE-1): atpA (Q0A4M6; by sequence model); atpD (Q0A4M8; by sequence model)
- Alkaliphilus metalliredigens (strain QYMF): atpA (A6TK63; by sequence model); atpD (A6TK65; by sequence model)
- Alkaliphilus oremlandii (strain OhILAs) (Clostridium oremlandii (strain OhILAs)): atpD (A8MJV9; by sequence model); atpA (A8MJW1; by sequence model)
- Allostigmatella aurantiaca (Stigmatella aurantiaca): atpD (P42469; by sequence model)
- Alteromonas mediterranea (strain DSM 17117 / CIP 110805 / LMG 28347 / Deep ecotype): atpD (B4RS81; by sequence model); atpA (B4RS83; by sequence model)
- Amborella trichopoda: atpA (Q70XV0; by sequence model); atpB (Q70XZ6; by sequence model)
- Amoebophilus asiaticus (strain 5a2): atpD (B3EST8; by sequence model); atpA (B3EU98; by sequence model)
- Anaeromyxobacter dehalogenans (strain 2CP-C): atpD (Q2IHQ2; by sequence model); atpA (Q2IHQ9; by sequence model); atpA (Q2IQ95; by sequence model)
- Anaeromyxobacter dehalogenans (strain ATCC BAA-258 / DSM 21875 / 2CP-1): atpA (B8JCV2; by sequence model); atpA (B8JE35; by sequence model)
- Anaeromyxobacter sp. (strain Fw109-5): atpA (A7HDG9; by sequence model); atpD (A7HIX7; by sequence model); atpA (A7HIX9; by sequence model)
- Anaeromyxobacter sp. (strain K): atpA (B4UH39; by sequence model); atpA (B4UKF2; by sequence model)
- Anaplasma marginale (strain Florida): atpA (B9KH09; by sequence model)
- Anaplasma marginale (strain St. Maries): atpA (Q5P9M4; by sequence model); atpD (Q5PAN2; by sequence model)
- Anaplasma phagocytophilum (strain HZ): atpA (Q2GIG2; by sequence model); atpD (Q2GKK8; by sequence model)
- Aneura mirabilis (Parasitic liverwort) (Cryptothallus mirabilis): atpA (B0YPM5; by sequence model); atpB (B0YPN7; by sequence model)
- Angiopteris evecta (Mule's foot fern) (Polypodium evectum): atpA (A2T317; by sequence model); atpB (A2T340; by sequence model)
- Angiopteris lygodiifolia (Turnip fern): atpB (P28250; by sequence model)
- Anopheles gambiae (African malaria mosquito): Vha68-2 (Q5TTG1; by similarity)
- Anoxybacillus flavithermus (strain DSM 21510 / WK1): atpD (B7GMF3; by sequence model); atpA (B7GMF5; by sequence model)
- Anthoceros angustus (Hornwort) (Anthoceros formosae): atpB (Q31794; by sequence model); atpA (Q85AU2; by sequence model)
- Antithamnion sp. (Red alga): atpA (Q02848; by sequence model)
- Aquifex aeolicus (strain VF5): atpA (O66907; by sequence model); fliI (O67531; by sequence model); atpD (O67828; by sequence model)
- Aquifex pyrophilus: atpD (O50292; by sequence model)
- Arabidopsis thaliana (Mouse-ear cress): VHA-A (O23654); atpB (P19366; by sequence model); atpA (P56757; by sequence model); At5g08670 (P83483; by similarity); At5g08690 (P83484; by similarity); YMF19 (P93303); At5g08680 (Q9C5A9)
- Arabis hirsuta (Hairy rock-cress) (Turritis hirsuta): atpA (A4QK03; by sequence model); atpB (A4QK25; by sequence model)
- Archaeoglobus fulgidus (strain ATCC 49558 / DSM 4304 / JCM 9628 / NBRC 100126 / VC-16): atpA (O29101; by sequence model)
- Aristolochia macrophylla (Dutchman's pipe vine) (Isotrema macrophyllum): atpB (Q9MRV8; by sequence model)
- Aromatoleum aromaticum (strain DSM 19018 / LMG 30748 / EbN1) (Azoarcus sp. (strain EbN1)): atpD (Q5P4E2; by sequence model); atpA (Q5P4E4; by sequence model)
- Arthrobacter sp. (strain FB24): atpD (A0JY64; by sequence model); atpA (A0JY66; by sequence model)
- Asarum canadense (Wild ginger): atpB (O98766; by sequence model)
- Aspergillus terreus (strain NIH 2624 / FGSC A1156): ctvE (Q0C9L8; by similarity)
- Aspidistra elatior (Cast-iron plant) (Barroom plant): atpB (Q95AF8; by sequence model)
- Asplenium nidus (Bird's nest fern): atpB (O03063; by sequence model)
- Atropa belladonna (Belladonna) (Deadly nightshade): atpB (Q8S8W8; by sequence model); atpA (Q8S8Y3; by sequence model)
- Azoarcus olearius: atpA (A1K1S0; by sequence model); atpD (A1K1S2; by sequence model)
- Azobacteroides pseudotrichonymphae genomovar. CFP2: atpD (B6YQC5; by sequence model); atpA (B6YR06; by sequence model)
- Azorhizobium caulinodans (strain ATCC 43989 / DSM 5975 / JCM 20966 / LMG 6465 / NBRC 14845 / NCIMB 13405 / ORS 571): atpD (A8HS10; by sequence model); atpA (A8HS15; by sequence model)
- Bacillus anthracis: atpA (Q81JZ3; by sequence model); atpD (Q81JZ5; by sequence model)
- Bacillus anthracis (strain A0248): atpD (C3P1F4; by sequence model); atpA (C3P1F6; by sequence model)
- Bacillus anthracis (strain CDC 684 / NRRL 3495): atpD (C3LFH9; by sequence model); atpA (C3LFI1; by sequence model)
- Bacillus caldotenax: atpD (P41009; by sequence model)
- Bacillus cereus (strain 03BB102): atpD (C1F0M8; by sequence model); atpA (C1F0N0; by sequence model)
- Bacillus cereus (strain AH187): atpD (B7HY64; by sequence model); atpA (B7HY67; by sequence model)
- Bacillus cereus (strain AH820): atpD (B7JGN0; by sequence model); atpA (B7JGN2; by sequence model)
- Bacillus cereus (strain ATCC 10987 / NRS 248): atpA (Q72XE6; by sequence model); atpD (Q72XE8; by sequence model)
- Bacillus cereus (strain ATCC 14579 / DSM 31 / CCUG 7414 / JCM 2152 / NBRC 15305 / NCIMB 9373 / NCTC 2599 / NRRL B-3711): atpA (Q814W0; by sequence model); atpD (Q814W2; by sequence model)
- Bacillus cereus (strain B4264): atpD (B7HFK1; by sequence model); atpA (B7HFK4; by sequence model)
- Bacillus cereus (strain G9842): atpD (B7IQV8; by sequence model); atpA (B7IQW0; by sequence model)
- Bacillus cereus (strain Q1): atpD (B9IRT7; by sequence model); atpA (B9IRT9; by sequence model)
- Bacillus cereus (strain ZK / E33L): atpA (Q630U1; by sequence model); atpD (Q630U3; by sequence model)
- Bacillus cytotoxicus (strain DSM 22905 / CIP 110041 / 391-98 / NVH 391-98): atpD (A7GV56; by sequence model); atpA (A7GV58; by sequence model)
- Bacillus licheniformis (strain ATCC 14580 / DSM 13 / JCM 2505 / CCUG 7422 / NBRC 12200 / NCIMB 9375 / NCTC 10341 / NRRL NRS-1264 / Gibson 46): atpA (Q65DX2; by sequence model); atpD (Q65DX4; by sequence model)
- Bacillus mycoides (strain KBAB4) (Bacillus weihenstephanensis): atpD (A9VSA3; by sequence model); atpA (A9VSA5; by sequence model)
- Bacillus pumilus (strain SAFR-032): atpD (A8FIB2; by sequence model); atpA (A8FIB4; by sequence model)
- Bacillus sp. (strain PS3): atpD (P07677; by sequence model); atpA (P09219; by sequence model)
- Bacillus subtilis (strain 168): fliI (P23445; by sequence model); atpA (P37808; by sequence model); atpD (P37809; by sequence model)
- Bacillus thuringiensis (strain Al Hakam): atpD (A0RL95; by sequence model); atpA (A0RL97; by sequence model)
- Bacillus thuringiensis subsp. konkukian (strain 97-27): atpA (Q6HAX7; by sequence model); atpD (Q6HAY0; by sequence model)
- Bacillus velezensis (strain DSM 23117 / BGSC 10A6 / LMG 26770 / FZB42) (Bacillus amyloliquefaciens subsp. plantarum): atpD (A7Z9Q0; by sequence model); atpA (A7Z9Q2; by sequence model)
- Bacteroides fragilis (strain ATCC 25285 / DSM 2151 / CCUG 4856 / JCM 11019 / LMG 10263 / NCTC 9343 / Onslow / VPI 2553 / EN-2): atpA (Q5LD82; by sequence model); atpD (Q5LD89; by sequence model)
- Bacteroides fragilis (strain YCH46): atpD (P13356; by sequence model); atpA (Q64UA4; by sequence model)
- Bacteroides thetaiotaomicron (strain ATCC 29148 / DSM 2079 / JCM 5827 / CCUG 10774 / NCTC 10582 / VPI-5482 / E50): atpA (Q8A9U7; by sequence model); atpD (Q8A9V4; by sequence model)
- Balaka seemannii: atpB (Q7HHX1; by sequence model)
- Barbarea verna (Land cress) (Erysimum vernum): atpA (A4QK90; by sequence model); atpB (A4QKB2; by sequence model)
- Barnardia japonica (Chinese squill) (Scilla scilloides): atpB (Q85V24; by sequence model)
- Bartonella bacilliformis (strain ATCC 35685 / KC583 / Herrer 020/F12,63): atpA (A1UR47; by sequence model); atpD (A1UR49; by sequence model)
- Bartonella henselae (strain ATCC 49882 / DSM 28221 / CCUG 30454 / Houston 1) (Rochalimaea henselae): atpA (Q6G1W7; by sequence model); atpD (Q6G1W9; by sequence model)
- Bartonella quintana (strain Toulouse) (Rochalimaea quintana): atpA (Q6FYM1; by sequence model); atpD (Q6FYM3; by sequence model)
- Bartonella tribocorum (strain DSM 28219 / CCUG 45778 / CIP 105476 / IBS 506): atpD (A9IYW6; by sequence model); atpA (A9IYX0; by sequence model)
- Baumannia cicadellinicola subsp. Homalodisca coagulata: atpA (Q1LTV2; by sequence model); atpD (Q1LTV4; by sequence model)
- Bdellovibrio bacteriovorus (strain ATCC 15356 / DSM 50701 / NCIMB 9529 / HD100): atpA (Q6MGM5; by sequence model); atpD (Q6MGM7; by sequence model)
- Beaucarnea recurvata (Elephant-foot tree): atpB (Q9TMV0; by sequence model)
- Beta vulgaris (Sugar beet): ATP9 (P14571); (Q39442); atpB (Q4PLI6; by sequence model)
- Beutenbergia cavernae (strain ATCC BAA-8 / DSM 12333 / CCUG 43141 / JCM 11478 / NBRC 16432 / NCIMB 13614 / HKI 0122): atpA (C5C1U6; by sequence model)
- Bifidobacterium adolescentis (strain ATCC 15703 / DSM 20083 / NCTC 11814 / E194a): atpD (A1A3C5; by sequence model); atpA (A1A3C7; by sequence model)
- Bifidobacterium animalis subsp. lactis (strain AD011): atpD (B8DWS2; by sequence model); atpA (B8DWS4; by sequence model)
- Bifidobacterium longum (strain DJO10A): atpD (B3DTV0; by sequence model); atpA (B3DTV2; by sequence model)
- Bifidobacterium longum (strain NCC 2705): atpA (Q8G7B1; by sequence model); atpD (Q8G7B3; by sequence model)
- Bifidobacterium longum subsp. infantis (strain ATCC 15697 / DSM 20088 / JCM 1222 / NCTC 11817 / S12): atpA (B7GTZ1; by sequence model); atpD (B7GTZ3; by sequence model)
- Bigelowiella natans (Pedinomonas minutissima) (Chlorarachnion sp. (strain CCMP621)): atpB (Q06J29; by sequence model); atpA (Q06J68; by sequence model)
- Blechnum occidentale (Hammock fern): atpB (O03066; by sequence model)
- Blochmanniella floridana: atpD (Q7VQV6; by sequence model); atpA (Q7VQV8; by sequence model)
- Blochmanniella pennsylvanica (strain BPEN): atpD (Q494C3; by sequence model); atpA (Q494C5; by sequence model)
- Bordetella avium (strain 197N): atpA (Q2KU34; by sequence model); atpD (Q2KU36; by sequence model)
- Bordetella bronchiseptica (strain ATCC BAA-588 / NCTC 13252 / RB50) (Alcaligenes bronchisepticus): atpA (Q7WEM7; by sequence model); atpD (Q7WEM9; by sequence model)
- Bordetella parapertussis (strain 12822 / ATCC BAA-587 / NCTC 13253): atpA (Q7W3A8; by sequence model); atpD (Q7W3B0; by sequence model)
- Bordetella pertussis (strain Tohama I / ATCC BAA-589 / NCTC 13251): atpD (Q7VU44; by sequence model); atpA (Q7VU46; by sequence model)
- Bordetella petrii (strain ATCC BAA-461 / DSM 12804 / CCUG 43448 / CIP 107267 / Se-1111R): atpA (A9HY40; by sequence model); atpD (A9HY42; by sequence model)
- Borrelia duttonii (strain Ly): atpA (B5RLG8; by sequence model)
- Borrelia garinii subsp. bavariensis (strain ATCC BAA-2496 / DSM 23469 / PBi) (Borreliella bavariensis): atpA (Q662R8; by sequence model)
- Borrelia hermsii (strain HS1 / DAH): atpA (B2S1S8; by sequence model)
- Borrelia recurrentis (strain A1): atpA (B5RQS2; by sequence model)
- Borrelia turicatae (strain 91E135): atpA (A1QYP3; by sequence model)
- Borreliella afzelii (strain PKo) (Borrelia afzelii): atpA (Q0SP70; by sequence model)
- Borreliella burgdorferi (strain ATCC 35210 / DSM 4680 / CIP 102532 / B31) (Borrelia burgdorferi): atpA (O51121); fliI (P52607)
- Borreliella burgdorferi (strain ZS7) (Borrelia burgdorferi): atpA (B7J127; by sequence model)
- Bowiea volubilis (Climbing onion) (Ophiobostryx volubilis): atpB (Q85V57; by sequence model)
- Brachyspira hyodysenteriae (strain ATCC 49526 / WA1): atpA (C0QW65; by sequence model)
- Bradyrhizobium diazoefficiens (strain JCM 10833 / BCRC 13528 / IAM 13628 / NBRC 14792 / USDA 110): atpA (Q89X72; by sequence model); atpD (Q89X74; by sequence model)
- Bradyrhizobium sp. (strain BTAi1 / ATCC BAA-1182): atpA (A5E948; by sequence model); atpD1 (A5E950; by sequence model); atpD2 (A5EBX1; by sequence model)
- Bradyrhizobium sp. (strain ORS 278): atpA (A4YKD8; by sequence model); atpD (A4YKE0; by sequence model)
- Brasenia schreberi (Water shield): atpB (Q9MRR9; by sequence model)
- Brassica campestris (Field mustard): atpB (P83505; by sequence model)
- Brassica napus (Rape): YMF19 (Q03152); (Q39291); atpB (Q9MS49; by sequence model)
- Brevibacillus brevis (strain 47 / JCM 6285 / NBRC 100599): atpD (C0Z776; by sequence model); atpA (C0Z778; by sequence model)
- Brimeura amethystina (Spanish hyacinth) (Hyacinthus amethystinus): atpB (Q85V27; by sequence model)
- Brucella abortus (strain 2308): atpD (Q2YLE6; by sequence model); atpA (Q2YLI5; by sequence model)
- Brucella abortus (strain S19): atpA (B2S7M5; by sequence model)
- Brucella abortus biovar 1 (strain 9-941): atpA (Q57B86; by sequence model); atpD (Q57B88; by sequence model)
- Brucella anthropi (strain ATCC 49188 / DSM 6882 / CCUG 24695 / JCM 21032 / LMG 3331 / NBRC 15819 / NCTC 12168 / Alc 37) (Ochrobactrum anthropi): atpA (A6WXW9; by sequence model); atpD (A6WXX1; by sequence model)
- Brucella canis (strain ATCC 23365 / NCTC 10854 / RM-666): atpD (A9M837; by sequence model); atpA (A9M839; by sequence model)
- Brucella melitensis biotype 1 (strain ATCC 23456 / CCUG 17765 / NCTC 10094 / 16M): atpD (Q8YJ35; by sequence model); atpA (Q8YJ37; by sequence model)
- Brucella melitensis biotype 2 (strain ATCC 23457): atpA (C0RF52; by sequence model)
- Brucella ovis (strain ATCC 25840 / 63/290 / NCTC 10512): atpD (A5VSE1; by sequence model); atpA (A5VSE3; by sequence model)
- Brucella suis (strain ATCC 23445 / NCTC 10510): atpD (A9WWS2; by sequence model); atpA (A9WWS4; by sequence model)
- Brucella suis biovar 1 (strain 1330): atpA (Q8FYR3; by sequence model); atpD (Q8FYR5; by sequence model)
- Bryopsis maxima (Green alga): atpA (P26965; by sequence model)
- Buchnera aphidicola subsp. Acyrthosiphon pisum (strain 5A): atpA (B8D8H1; by sequence model); atpD (B8D8H3; by sequence model)
- Buchnera aphidicola subsp. Acyrthosiphon pisum (strain APS) (Acyrthosiphon pisum symbiotic bacterium): atpA (P57122; by sequence model); atpD (P57124; by sequence model); fliI (P57178)
- Buchnera aphidicola subsp. Acyrthosiphon pisum (strain Tuc7): atpA (B8D6S5; by sequence model); atpD (B8D6S7; by sequence model)
- Buchnera aphidicola subsp. Baizongia pistaciae (strain Bp): fliI (Q89AZ7; by sequence model); atpD (Q89B39; by sequence model); atpA (Q89B41; by sequence model)
- Buchnera aphidicola subsp. Schizaphis graminum (strain Sg): atpA (O51874; by sequence model); atpD (Q07232; by sequence model); fliI (Q8KA42; by sequence model)
- Burkholderia ambifaria (strain ATCC BAA-244 / DSM 16087 / CCUG 44356 / LMG 19182 / AMMD) (Burkholderia cepacia (strain AMMD)): atpD (Q0BJL5; by sequence model); atpA (Q0BJL7; by sequence model)
- Burkholderia ambifaria (strain MC40-6): atpA (B1YQL2; by sequence model); atpD (B1YQL4; by sequence model)
- Burkholderia cenocepacia (strain ATCC BAA-245 / DSM 16553 / LMG 16656 / NCTC 13227 / J2315 / CF5610) (Burkholderia cepacia (strain J2315)): atpA (B4EEY7; by sequence model); atpD (B4EEY9; by sequence model)
- Burkholderia cenocepacia (strain HI2424): atpA (A0K2Y1; by sequence model); atpD (A0K2Y3; by sequence model)
- Burkholderia cepacia (Pseudomonas cepacia): atpD (P42468; by sequence model)
- Burkholderia lata (strain ATCC 17760 / DSM 23089 / LMG 22485 / NCIMB 9086 / R18194 / 383): atpD (Q39KX6; by sequence model); atpA (Q39KX8; by sequence model)
- Burkholderia mallei (strain ATCC 23344): atpA2 (Q62EB0; by sequence model); atpD2 (Q62EB7; by sequence model); atpD1 (Q62FR5; by sequence model); atpA1 (Q62FR7; by sequence model)
- Burkholderia mallei (strain NCTC 10229): atpD (A2S6J8; by sequence model); atpA (A2S6K0; by sequence model)
- Burkholderia mallei (strain NCTC 10247): atpD2 (A3MAR7; by sequence model); atpA2 (A3MAS4; by sequence model); atpA1 (A3MQJ7; by sequence model); atpD1 (A3MQJ9; by sequence model)
- Burkholderia mallei (strain SAVP1): atpD2 (A1UY34; by sequence model); atpA2 (A1UY41; by sequence model); atpD1 (A1V8T1; by sequence model); atpA1 (A1V8T3; by sequence model)
- Burkholderia multivorans (strain ATCC 17616 / 249): atpA (A9AJG2; by sequence model); atpD (A9AJG4; by sequence model)
- Burkholderia orbicola (strain AU 1054): atpA (Q1BRA8; by sequence model); atpD (Q1BRB0; by sequence model)
- Burkholderia orbicola (strain MC0-3): atpA (B1JSV5; by sequence model); atpD (B1JSV7; by sequence model)
- Burkholderia pseudomallei (strain 1106a): atpD1 (A3P0Z0; by sequence model); atpA1 (A3P0Z2; by sequence model); atpA2 (A3P8L5; by sequence model); atpD2 (A3P8M2; by sequence model)
- Burkholderia pseudomallei (strain 1710b): atpD2 (Q3JJN9; by sequence model); atpA2 (Q3JJP7; by sequence model); atpA1 (Q3JXV6; by sequence model); atpD1 (Q3JXV8; by sequence model)
- Burkholderia pseudomallei (strain 668): atpD1 (A3NF40; by sequence model); atpA1 (A3NF42; by sequence model); atpA2 (A3NN58; by sequence model); atpD2 (A3NN65; by sequence model)
- Burkholderia pseudomallei (strain K96243): atpD2 (Q63IW3; by sequence model); atpA2 (Q63IX0; by sequence model); atpA1 (Q63PH8; by sequence model); atpD1 (Q63PI0; by sequence model)
- Burkholderia thailandensis (strain ATCC 700388 / DSM 13276 / CCUG 48851 / CIP 106301 / E264): atpA1 (Q2STE7; by sequence model); atpD1 (Q2STE9; by sequence model); atpA2 (Q2T873; by sequence model); atpD2 (Q2T880; by sequence model)
- Burkholderia vietnamiensis (strain G4 / LMG 22486) (Burkholderia cepacia (strain R1808)): atpA (A4JA33; by sequence model); atpD (A4JA35; by sequence model)
- Buxus microphylla (Littleleaf boxwood) (Japanese boxwood): atpA (A6MM21; by sequence model); atpB (A6MM43; by sequence model)
- Caenorhabditis briggsae: vha-13 (Q61VZ4; by similarity)
- Caenorhabditis elegans: atp-2 (P46561); vha-13 (Q9XW92; by similarity)
- Calamus usitatus (Palm tree): atpB (Q9MU82; by sequence model)
- Caldanaerobacter subterraneus subsp. tengcongensis (strain DSM 15242 / JCM 11007 / NBRC 100824 / MB4) (Thermoanaerobacter tengcongensis): atpD (Q8RC15; by sequence model); atpA (Q8RC17; by sequence model)
- Caldicellulosiruptor bescii (strain ATCC BAA-1888 / DSM 6725 / KCTC 15123 / Z-1320) (Anaerocellum thermophilum): atpD (B9MS68; by sequence model)
- Caldicellulosiruptor saccharolyticus (strain ATCC 43494 / DSM 8903 / Tp8T 6331): atpD (A4XKX0; by sequence model)
- Calycanthus floridus (Eastern sweetshrub): atpB (Q9MRQ5; by sequence model)
- Calycanthus floridus var. glaucus (Eastern sweetshrub) (Calycanthus fertilis var. ferax): atpB (Q7YJW5; by sequence model); atpA (Q7YJY4; by sequence model)
- Calystegia sepium (Hedge bindweed) (Convolvulus sepium): atpB (Q8MBM4; by sequence model)
- Campylobacter concisus (strain 13826): atpA (A7ZC35; by sequence model); atpD (A7ZC37; by sequence model)
- Campylobacter curvus (strain 525.92): atpD (A7H017; by sequence model); atpA (A7H019; by sequence model)
- Campylobacter fetus subsp. fetus (strain 82-40): atpD (A0RR26; by sequence model); atpA (A0RR28; by sequence model)
- Campylobacter hominis (strain ATCC BAA-381 / DSM 21671 / CCUG 45161 / LMG 19568 / NCTC 13146 / CH001A): atpA (A7I175; by sequence model); atpD (A7I177; by sequence model)
- Campylobacter jejuni (strain RM1221): atpD (Q5HX59; by sequence model); atpA (Q5HX61; by sequence model)
- Campylobacter jejuni subsp. doylei (strain ATCC BAA-1458 / RM4099 / 269.97): atpA (A7H1H9; by sequence model); atpD (A7H1I1; by sequence model)
- Campylobacter jejuni subsp. jejuni serotype O:2 (strain ATCC 700819 / NCTC 11168): atpD (Q0PC30; by sequence model); atpA (Q9PJ21; by sequence model)
- Campylobacter jejuni subsp. jejuni serotype O:23/36 (strain 81-176): atpA (A1VXI8; by sequence model); atpD (A1VXJ0; by sequence model)
- Campylobacter jejuni subsp. jejuni serotype O:6 (strain 81116 / NCTC 11828): atpA (A8FJR0; by sequence model); atpD (A8FJR2; by sequence model)
- Campylobacter lari (strain RM2100 / D67 / ATCC BAA-1060): atpA (B9KES1; by sequence model); atpD (B9KES3; by sequence model)
- Candida albicans (strain SC5314 / ATCC MYA-2876) (Yeast): TFP1 (Q5AJB1; by similarity)
- Candida tropicalis (Yeast): VMA1 (P38078; by similarity)
- Canella winterana (Wild cinnamon) (Laurus winterana): atpB (Q9MRM0; by sequence model)
- Canis lupus familiaris (Dog) (Canis familiaris): ATP5F1B (P99504; physiological direction right-to-left; by similarity)
- Capsella bursa-pastoris (Shepherd's purse) (Thlaspi bursa-pastoris): atpA (A4QKH7; by sequence model); atpB (A4QKJ9; by sequence model)
- Carboxydothermus hydrogenoformans (strain ATCC BAA-161 / DSM 6008 / Z-2901): atpA (Q3A944; by sequence model); atpD (Q3A946; by sequence model)
- Carica papaya (Papaya): atpA (B1A920; by sequence model); atpB (B1A942; by sequence model)
- Carsonella ruddii (strain PV): atpD (Q05FY1; by sequence model); atpA (Q05FY3; by sequence model)
- Caryota mitis (Burmese fishtail palm): atpB (Q9MU81; by sequence model)
- Castanea sativa (Sweet chestnut): atpB (Q6QBP2; by sequence model)
- Caulobacter sp. (strain K31): atpD (B0T335; by sequence model); atpA (B0T338; by sequence model)
- Caulobacter vibrioides (strain ATCC 19089 / CIP 103742 / CB 15) (Caulobacter crescentus): fliI (P0CAT8; by sequence model); atpA (Q9A2V7; by sequence model); atpD (Q9A2V9; by sequence model)
- Caulobacter vibrioides (strain NA1000 / CB15N) (Caulobacter crescentus): fliI (B8H363; by sequence model); atpA (B8H5I2; by sequence model)
- Cellulophaga lytica (Cytophaga lytica): atpD (P13357; by sequence model)
- Cellvibrio japonicus (strain Ueda107) (Pseudomonas fluorescens subsp. cellulosa): atpD (B3PIS7; by sequence model); atpA (B3PIS9; by sequence model)
- Cenarchaeum symbiosum (strain A): atpA (A0RXK1; by sequence model)
- Ceratophyllum demersum (Rigid hornwort) (Coontail): atpA (A8SE59; by sequence model); atpB (A8SEB0; by sequence model)
- Cereibacter sphaeroides (strain ATCC 17023 / DSM 158 / JCM 6121 / CCUG 31486 / LMG 2827 / NBRC 12203 / NCIMB 8253 / ATH 2.4.1.) (Rhodobacter sphaeroides): atpD2 (Q3HKH4; by sequence model); atpA2 (Q3HKH9; by sequence model); atpD1 (Q3J431; by sequence model); atpA (Q3J433; by sequence model)
- Cereibacter sphaeroides (strain ATCC 17025 / ATH 2.4.3) (Rhodobacter sphaeroides): atpD (A4WUM7; by sequence model); atpA (A4WUM9; by sequence model)
- Cereibacter sphaeroides (strain ATCC 17029 / ATH 2.4.9) (Rhodobacter sphaeroides): atpA1 (A3PIB7; by sequence model); atpD1 (A3PIB9; by sequence model); atpD2 (A3PS59; by sequence model); atpA2 (A3PS65; by sequence model)
- Cereibacter sphaeroides (strain KD131 / KCTC 12085) (Rhodobacter sphaeroides): atpA (B9KPI6; by sequence model)
- Chaetosphaeridium globosum (Charophycean green alga) (Herposteiron globosum): atpA (Q8MA05; by sequence model); atpB (Q8SLY2; by sequence model)
- Chamaedorea seifrizii (Bamboo palm): atpB (Q9MU80; by sequence model)
- Chamaerops humilis (Mediterranean fan palm): atpB (Q9BA96; by sequence model)
- Chara vulgaris (Common stonewort): atpB (Q1ACK1; by sequence model); atpA (Q1ACM8; by sequence model)
- Chattonella marina var. antiqua (Red tide flagellate) (Chattonella antiqua): (C0HLQ4; curator inference)
- Chelativorans sp. (strain BNC1): atpD (Q11DD5; by sequence model); atpA (Q11DD7; by sequence model)
- Chlamydia abortus (strain DSM 27085 / S26/3) (Chlamydophila abortus): atpA (Q5L5J0; by sequence model)
- Chlamydia caviae (strain ATCC VR-813 / DSM 19441 / 03DC25 / GPIC) (Chlamydophila caviae): atpA (Q822J8; by sequence model)
- Chlamydia muridarum (strain MoPn / Nigg): atpA (Q9PK85)
- Chlamydia pneumoniae (Chlamydophila pneumoniae): atpA (Q9Z993)
- Chlamydia trachomatis serovar A (strain ATCC VR-571B / DSM 19440 / HAR-13): atpA (Q3KM54; by sequence model)
- Chlamydia trachomatis serovar D (strain ATCC VR-885 / DSM 19411 / UW-3/Cx): atpA (O84310)
- Chlamydia trachomatis serovar L2 (strain ATCC VR-902B / DSM 19102 / 434/Bu): atpA (B0B7M4; by sequence model)
- Chlamydia trachomatis serovar L2b (strain UCH-1/proctitis): atpA (B0BBT9; by sequence model)
- Chloranthus spicatus (Chulantree) (Nigrina spicata): atpA (A6MMA7; by sequence model); atpB (A6MMC9; by sequence model)
- Chlorella vulgaris (Green alga): atpB (P32978; by sequence model); atpA (P56294; by sequence model)
- Chlorobaculum parvum (strain DSM 263 / NCIMB 8327) (Chlorobium vibrioforme subsp. thiosulfatophilum): atpD (P42465; by sequence model)
- Chlorobaculum tepidum (strain ATCC 49652 / DSM 12025 / NBRC 103806 / TLS) (Chlorobium tepidum): atpD2 (Q8KAC9; by sequence model); atpA (Q8KAW8; by sequence model); atpD1 (Q8KDL4; by sequence model)
- Chlorobium chlorochromatii (strain CaD3): atpD (Q3AP13; by sequence model); atpA (Q3AUA7; by sequence model)
- Chlorobium limicola: atpD (P35110; by sequence model)
- Chlorobium limicola (strain DSM 245 / NBRC 103803 / 6330): atpD (B3EDQ7; by sequence model); atpA (B3EHU6; by sequence model)
- Chlorobium luteolum (strain DSM 273 / BCRC 81028 / 2530) (Pelodictyon luteolum): atpA2 (Q3B1F4; by sequence model); atpA1 (Q3B3Z9; by sequence model); atpD2 (Q3B406; by sequence model); atpD1 (Q3B6W8; by sequence model)
- Chlorobium phaeobacteroides (strain BS1): atpD (B3EJK9; by sequence model); atpA (B3EL39; by sequence model)
- Chlorobium phaeobacteroides (strain DSM 266 / SMG 266 / 2430): atpD (A1BCJ2; by sequence model); atpA (A1BJF5; by sequence model)
- Chlorobium phaeovibrioides (strain DSM 265 / 1930) (Prosthecochloris vibrioformis (strain DSM 265)): atpD (A4SC45; by sequence model); atpA (A4SGM9; by sequence model)
- Chloroflexus aggregans (strain MD-66 / DSM 9485): atpD (B8G6G6; by sequence model); atpA (B8G6G8; by sequence model)
- Chloroflexus aurantiacus (strain ATCC 29364 / DSM 637 / Y-400-fl): atpD (B9LBM0; by sequence model)
- Chloroflexus aurantiacus (strain ATCC 29366 / DSM 635 / J-10-fl): atpD (A9WGS4; by sequence model); atpA (A9WGS6; by sequence model)
- Chloroherpeton thalassium (strain ATCC 35110 / GB-78): atpD (B3QUP6; by sequence model); atpA (B3QWX7; by sequence model)
- Chlorokybus atmophyticus (Soil alga): atpB (Q19V65; by sequence model); atpA (Q19VA5; by sequence model)
- Christiangramia forsetii (strain DSM 17595 / CGMCC 1.15422 / KT0803) (Gramella forsetii): atpA (A0M6G4; by sequence model); atpD (A0M791; by sequence model)
- Chromobacterium violaceum (strain ATCC 12472 / DSM 30191 / JCM 1249 / CCUG 213 / NBRC 12614 / NCIMB 9131 / NCTC 9757 / MK): atpD (Q7P095; by sequence model); atpA (Q7P097; by sequence model)
- Chromohalobacter israelensis (strain ATCC BAA-138 / DSM 3043 / CIP 106854 / NCIMB 13768 / 1H11) (Chromohalobacter salexigens): atpA (Q1QSC8; by sequence model); atpD (Q1QSD0; by sequence model)
- Cinnamomum camphora (Camphor tree) (Laurus camphora): atpB (Q9MRR1; by sequence model)
- Citrifermentans bemidjiense (strain ATCC BAA-1014 / DSM 16622 / JCM 12645 / Bem) (Geobacter bemidjiensis): atpD (B5EFI7; by sequence model); atpA (B5EFI9; by sequence model)
- Citrobacter koseri (strain ATCC BAA-895 / CDC 4225-83 / SGSC4696): atpD (A8ACN6; by sequence model); atpA (A8ACN8; by sequence model)
- Citrus sinensis (Sweet orange) (Citrus aurantium var. sinensis): atpB (Q09MH1; by sequence model); atpA (Q09MJ3; by sequence model)
- Citrus unshiu (Satsuma mandarin) (Citrus nobilis var. unshiu): (Q9SM09)
- Clavibacter michiganensis subsp. michiganensis (strain NCPPB 382): atpA (A5CQ58; by sequence model); atpD (A5CQ60; by sequence model)
- Clavibacter sepedonicus (Clavibacter michiganensis subsp. sepedonicus): atpD (B0RED4; by sequence model); atpA (B0RED6; by sequence model)
- Clostridioides difficile (strain 630) (Peptoclostridium difficile): atpD (Q180W5; by sequence model); atpA (Q180W8; by sequence model); atpA (Q184E7; by sequence model)
- Clostridium acetobutylicum (strain ATCC 824 / DSM 792 / JCM 1419 / IAM 19013 / LMG 5710 / NBRC 13948 / NRRL B-527 / VKM B-1787 / 2291 / W): atpD (Q9Z687; by sequence model); atpA (Q9Z689; by sequence model)
- Clostridium beijerinckii (strain ATCC 51743 / NCIMB 8052) (Clostridium acetobutylicum): atpA (A6LQH4; by sequence model); atpD (A6LQH6; by sequence model)
- Clostridium botulinum (strain 657 / Type Ba4): atpA (C3KYJ1; by sequence model); atpD (C3KYJ3; by sequence model)
- Clostridium botulinum (strain ATCC 19397 / Type A): atpA (A7FQH7; by sequence model); atpD (A7FQH9; by sequence model); atpA (A7FWQ7; by sequence model)
- Clostridium botulinum (strain Alaska E43 / Type E3): atpA (B2UWY4; by sequence model); atpA (B2UZJ8; by sequence model); atpD (B2UZK0; by sequence model)

Enzyme classification: EC 7.1.2.2, H(+)-transporting two-sector ATPase
Cross-references: EcoCyc ATPSYN-RXN; MetaCyc ATPSYN-RXN
Rhea entry RHEA:57720. (part 1 of 4)
